RHEA:41876: (3R)-hydroxydodecanoyl-[ACP] = (2E)-dodecenoyl-[ACP] + H2O

Left side:
- (3R)-hydroxydodecanoyl-[ACP]: GENERIC:9642; reactive part O-(S-3R-hydroxydodecanoylpantetheine-4'-phosphoryl)-L-serine residue (CHEBI:78470)
Right side:
- (2E)-dodecenoyl-[ACP]: GENERIC:9643; reactive part O-(S-2E-dodecenoylpantetheine-4'-phosphoryl)-L-serine residue (CHEBI:78472)
- H2O [water]: CHEBI:15377; formula H2O, charge 0; SMILES O
Reaction SMILES (left to right): *N[C@@H](COP(=O)([O-])OCC(C)(C)[C@@H](O)C(=O)NCCC(=O)NCCSC(=O)C[C@H](O)CCCCCCCCC)C(*)=O>>*N[C@@H](COP(=O)([O-])OCC(C)(C)[C@@H](O)C(=O)NCCC(=O)NCCSC(=O)/C=C/CCCCCCCCC)C(*)=O.[H]O[H]
Status: approved, chemically balanced.
Gene Ontology function: GO:0019171 (3R)-hydroxyacyl-[acyl-carrier-protein] dehydratase activity
Cross-references: EcoCyc RXN-9533; MetaCyc RXN-9533; KEGG R04965
Specific form of: a (3R)-hydroxyacyl-[ACP] = a (2E)-enoyl-[ACP] + H2O (RHEA:13097)

Enzymes curated in Swiss-Prot (7 proteins, 6 organisms):
- Escherichia coli (strain K12): fabA, 3-hydroxydecanoyl-[acyl-carrier-protein] dehydratase (P0A6Q3; physiological direction left-to-right; experimental; PMID:8910376); fabZ, 3-hydroxyacyl-[acyl-carrier-protein] dehydratase FabZ (P0A6Q6; physiological direction left-to-right; experimental; PMID:8910376)
- Homo sapiens (Human): FASN, Fatty acid synthase (P49327; physiological direction left-to-right; experimental; PMID:7567999, PMID:8962082, PMID:9356448)
- Bos taurus (Bovine): FASN, Fatty acid synthase (Q71SP7; physiological direction left-to-right; curator inference; PMID:16772574)
- Gallus gallus (Chicken): FASN, Fatty acid synthase (P12276; physiological direction left-to-right; by similarity)
- Mus musculus (Mouse): Fasn, Fatty acid synthase (P19096; physiological direction left-to-right; by similarity)
- Rattus norvegicus (Rat): Fasn, Fatty acid synthase (P12785; physiological direction left-to-right; by similarity)

Literature: PMID:7567999, PMID:9356448, PMID:8910376, PMID:8962082
